The Flp/Fap Pilin Putative Holin (FFPP-Hol) Family (TC 1.E.52)
============================================================

Transporter Classification Database family. Class 1: Channels/Pores; subclass 1.E: Holins.

The FFPP family is a large diverse family with members from many bacterial phyla. Some members are annotated as Flp or Fap pilin subunits; others are identified as Holin BlyA family members. They have sizes of 50 - 80 aas with a single N-terminal TMS although one member has 99 aas and 2 TMSs. Flp homologues are included in TCDB under TC# 3.A.7.13.1 (pXO1-63) and TC# 3.A.7.15.1 (Flp-1). Their precise functions appear to be unknown.